Organism: Mus musculus
Assembly: Homodimer

Components:
Pdgfb (Platelet-derived growth factor subunit B, UniProt P31240), 2 copies

Evidence: biological system reconstruction evidence based on orthology evidence used in manual assertion (ECO:0005544)
References: PMID 15207811, PMID 8440729

Complex: Platelet-derived growth factor BB complex
Complex Portal accession: CPX-2905
Also called: PDGFB complex; PDGF-BB complex; PDGF-BB homodimer; Platelet-derived growth factor BB homodimer

A-chain of the platelet-derived growth factor (PDGF). Binds to and activates PDGF receptor alpha (PDGFRalpha, P26618) and beta (PDGFRbeta, P05622) subunits by inducing receptor dimerisation and tyrosine phosphorylation. Is a potent mitogen for cells of mesenchymal origin. Plays an essential role in the regulation of embryonic development, cell proliferation, cell migration, survival and chemotaxis. Required for normal proliferation and recruitment of pericytes and vascular smooth muscle cells in the central nervous system, skin, lung, heart and placenta. Required for normal blood vessel development, and for normal development of kidney glomeruli. Plays an important role in wound healing.

Properties: Binds to PDGF receptor alpha and beta homo- and heterodimers (CPX-2906, CPX-2908, CPX-2907). Assembled into disulphide-linked dimers in the endoplasmic reticulum as inactive precursors. Proteolytic processing is necessary for activation and biological function in the exocytic pathway. Can also dimerise with PDGF A-chain (P20033, CPX-2900) in which case it can bind to either alpha or beta subunits of the PDGF receptor (P26618 and P05622, respectively).

Gene Ontology: platelet-derived growth factor complex (GO:1990265); platelet-derived growth factor receptor binding (GO:0005161); growth factor activity (GO:0008083); platelet-derived growth factor receptor signaling pathway (GO:0048008)